A KEGG ortholog group

## Functional classification
- KEGG Orthology (KO) > Not Included in Pathway or Brite > Unclassified: signaling and cellular processes > Signaling proteins

This ortholog is immunoglobulin superfamily containing leucine-rich repeat protein.
KEGG ortholog K25566
Symbol: ISLR

## Genes in model organisms
- Homo sapiens (human): ISLR
- Mus musculus (house mouse): Islr
- Rattus norvegicus (rat): Islr

## References
- Nagasawa A et al. Cloning of the cDNA for a new member of the immunoglobulin superfamily (ISLR) containing leucine-rich repeat (LRR). Genomics 44:273-9 (1997) PMID:9325048
